# D-ornithine:2-oxoglutarate aminotransferase
KEGG reaction R02459

Equation
D-Ornithine + 2-Oxo acid <=> 5-Amino-2-oxopentanoic acid + D-Amino acid

Compounds
  2-Oxo acid (C00161, C2HO3R)
  D-Amino acid (C00405, C2H4NO2R)
  D-Ornithine (C00515, C5H12N2O2)
  5-Amino-2-oxopentanoic acid (C01110, C5H9NO3)

Substrate-product pairs
  D-Ornithine / 5-Amino-2-oxopentanoic acid (RC00006)
  2-Oxo acid / D-Amino acid (RC00025)

Pathways
  D-Amino acid metabolism (map00470)
  Metabolic pathways (map01100)

Enzymes
  D-amino-acid transaminase (EC 2.6.1.21)

Orthologs
  D-alanine transaminase (dat, K00824)
